(2E)-3-(4-hydroxyphenyl)-2-isocyanoprop-2-enoate (cpd35747) in ModelSEED biochemistry

formula C10H6NO3, charge -1, mass 188.162; SMILES [C-]#[N+]/C(=C/c1ccc(O)cc1)C(=O)[O-]; InChIKey FGAAMKTYLMBGNP-RMKNXTFCSA-M

Synonyms: 3-(4-hydroxyphenyl)-2-isocyanoacrylate

MetaCyc CPD-20770; ChEBI 140648

Formed in:
- O2 + 2-Oxoglutarate + (2S)-3-(4-hydroxyphenyl)-2-isocyanopropanoate => H2O + CO2 + Succinate + (2E)-3-(4-hydroxyphenyl)-2-isocyanoprop-2-enoate (rxn44878, EC 1.14.20.9)
Consumed in:
- O2 + (2E)-3-(4-hydroxyphenyl)-2-isocyanoprop-2-enoate => H2O + (2E)-3-(3,4-dioxocyclohexa-1,5-dien-1-yl)-2-isocyanoprop-2-enoate (rxn40500)
- O2 + H+ + (2E)-3-(4-hydroxyphenyl)-2-isocyanoprop-2-enoate <=> H2O + 6,7-dihydroxy-3-isocyanochromen-2-one (rxn45265, EC 1.14.18.M1)